host glycan degradation locus of Prevotella sp. PINT (PUL0613)
============================================================

Experimentally studied polysaccharide utilization locus (dbCAN-PUL).
Substrate: host glycan
Direction: degradation
Organism: Prevotella sp. PINT
Genome: JABKKG010000003.1, 315037-327406
Loci: HPS57_05940-HPS57_05965
Evidence: RNA-Seq
PMID: 33113351
CAZyme families: GH2|CBM57,PL38|GH88
Paper: Distinct Polysaccharide Utilization Determines Interspecies Competition between Intestinal Prevotella spp. 33113351, Cell Host Microbe. 2020 Dec 9;28(6):838-852.e6. doi: 10.1016/j.chom.2020.09.012. Epub 2020 Oct 27.

Prevotella spp. are a dominant bacterial genus within the human gut. Multiple Prevotella spp. co-exist in some individuals, particularly those consuming plant-based diets. Additionally, Prevotella spp. exhibit variability in the utilization of diverse complex carbohydrates. To investigate the relationship between Prevotella competition and diet, we isolated Prevotella species from the mouse gut, analyzed their genomes and transcriptomes in vivo, and performed competition experiments between species in mice. Diverse dominant Prevotella species compete for similar metabolic niches in vivo, which is linked to the upregulation of specific polysaccharide utilization loci (PULs). Complex plant-derived polysaccharides are required for Prevotella spp. expansion, with arabinoxylans having a prominent impact on species abundance. The most dominant Prevotella species encodes a specific tandem-repeat trsusC/D PUL that enables arabinoxylan utilization and is conserved in human Prevotella copri strains, particularly among those consuming a vegan diet. These findings suggest that efficient (arabino)xylan-utilization is a factor contributing to Prevotella dominance.

Genes in order:

HPS57_05940, 1-3108 (+): transporter, TC 1.B.14.6.1
HPS57_05945, 3127-4779 (+): transporter, TC 8.A.46.1.2
HPS57_05950, 4979-5533 (+): hypothetical protein
HPS57_05955, 5610-7967 (+): CAZyme, PL38 + GH88
HPS57_05965, 9758-12370 (+): CAZyme, GH2 + CBM57